# hsa-miR-299-5p

Organism: Homo sapiens
Source: miRTarBase
Content: experimentally tested microRNA to target interactions; genes are those of the organism named

Repressed targets with strong evidence (3):
- SPP1 (secreted phosphoprotein 1): immunoblot, qRT-PCR, Luciferase reporter assay, Microarray; PMID 19538464
- CDKN1A (cyclin dependent kinase inhibitor 1A): qRT-PCR, Luciferase reporter assay, Western blot; Luciferase reporter assay, Western blot; PMID 20190813, 27347210
- ATG5 (autophagy related 5): Luciferase reporter assay (site AAGAUUGAAUUACAGUAAACCC, AAGAUUGAAUUACAGGGUUUAC); PMID 27080144

Weak evidence from HITS-CLIP, PMID 19536157 (2):
CLPB, NEUROD1

Weak evidence from HITS-CLIP, PMID 23313552 (5):
- DCAF16 (DDB1 and CUL4 associated factor 16)
- EDEM3 (ER degradation enhancing alpha-mannosidase like protein 3)
- FOLR1 (folate receptor alpha)
- LDLR (low density lipoprotein receptor)
- ZBTB10 (zinc finger and BTB domain containing 10)

Weak evidence from HITS-CLIP, PMID 23824327 (3):
- PLXNC1 (plexin C1)
- LRRC15 (leucine rich repeat containing 15)
- KLHL42 (kelch like family member 42)

Weak evidence from HITS-CLIP, PMID 24374217 (5):
ATP6V1A, H2AZ2, HAX1, MTRNR2L2, RAB21

Weak evidence from HITS-CLIP, PMID 27418678 (2):
ACTC1, LRATD1

Weak evidence from PAR-CLIP, PMID 20371350 (6):
PHAX, LIMA1, PBX2P1, H3-3B, TCERG1, CTDNEP1

Weak evidence from PAR-CLIP, PMID 21572407 (12):
- SAE1 (SUMO1 activating enzyme subunit 1)
- HDGFL3 (HDGF like 3)
- TNRC6B (trinucleotide repeat containing adaptor 6B)
- SLX4 (SLX4 structure-specific endonuclease subunit)
- ROBO1 (roundabout guidance receptor 1)
- HIF1A (hypoxia inducible factor 1 subunit alpha)
- ARIH1 (ariadne RBR E3 ubiquitin protein ligase 1)
- SEC63 (SEC63 protein translocation regulator)
- RAB10 (RAB10, member RAS oncogene family)
- CNKSR3 (CNKSR family member 3)
- RECK (reversion inducing cysteine rich protein with kazal motifs)
- TVP23C (trans-golgi network vesicle protein 23 homolog C)

Weak evidence from PAR-CLIP, PMID 22012620 (4):
- PSPC1 (paraspeckle component 1)
- TBC1D1 (TBC1 domain family member 1)
- TSLP (thymic stromal lymphopoietin)
- ZNF256 (zinc finger protein 256)

Weak evidence from PAR-CLIP, PMID 22100165 (1):
SLC35A1

Weak evidence from PAR-CLIP, PMID 23446348 (7):
- CDCA7 (cell division cycle associated 7)
- CERS2 (ceramide synthase 2)
- CREBZF (CREB/ATF bZIP transcription factor)
- DCTN4 (dynactin subunit 4)
- H2BC6 (H2B clustered histone 6)
- H3C7 (H3 clustered histone 7)
- STRN (striatin)

Weak evidence from PAR-CLIP, PMID 23592263 (11):
POLQ, EIF1AD, TENT4A, RGL2, KLF3, SFT2D2, TNRC6A, SOX4, ARL5B, STX16, HOXB13

Weak evidence from PAR-CLIP, PMID 26701625 (2):
- DCUN1D5 (defective in cullin neddylation 1 domain containing 5)
- POLE3 (DNA polymerase epsilon 3, accessory subunit)
